# Ecsit complex (ECSIT, MT-CO2, NDUFA1, MT-ND1, TRAF6, NDUFAF1)

Organism: Homo sapiens

## Subunits
Evolutionarily conserved signaling intermediate in Toll pathway, mitochondrial (ECSIT, UniProt Q9BQ95). Adapter protein of the Toll-like and IL-1 receptor signaling pathway that is involved in the activation of NF-kappa-B via MAP3K1. Promotes proteolytic activation of MAP3K1. Involved in the BMP signaling pathway. Required for normal embryonic development (By similarity).
Cytochrome c oxidase subunit 2 (MT-CO2, UniProt P00403). Cytochrome c oxidase is the component of the respiratory chain that catalyzes the reduction of oxygen to water. Subunits 1- 3 form the functional core of the enzyme complex. Subunit 2 transfers the electrons from cytochrome c via its binuclear copper A center to the bimetallic center of the catalytic subunit 1
NADH-ubiquinone oxidoreductase chain 1 (MT-ND1, UniProt P03886), EC 1.6.5.3. Core subunit of the mitochondrial membrane respiratory chain NADH dehydrogenase (Complex I) that is believed to belong to the minimal assembly required for catalysis. Complex I functions in the transfer of electrons from NADH to the respiratory chain. The immediate electron acceptor for the enzyme is believed to be ubiquinone (By similarity).
NADH dehydrogenase [ubiquinone] 1 alpha subcomplex subunit 1 (NDUFA1, UniProt O15239). Accessory subunit of the mitochondrial membrane respiratory chain NADH dehydrogenase (Complex I), that is believed not to be involved in catalysis. Complex I functions in the transfer of electrons from NADH to the respiratory chain. The immediate electron acceptor for the enzyme is believed to be ubiquinone
Complex I intermediate-associated protein 30, mitochondrial (NDUFAF1, UniProt Q9Y375). Chaperone protein involved in the assembly of the mitochondrial NADH:ubiquinone oxidoreductase complex (complex I)
TNF receptor-associated factor 6 (TRAF6, UniProt Q9Y4K3), EC 2.3.2.27. E3 ubiquitin ligase that, together with UBE2N and UBE2V1, mediates the synthesis of 'Lys-63'-linked-polyubiquitin chains conjugated to proteins, such as IKBKG, IRAK1, AKT1 and AKT2. Also mediates ubiquitination of free/unanchored polyubiquitin chain that leads to MAP3K7 activation. Leads to the activation of NF-kappa-B and JUN. May be essential for the formation of functional osteoclasts. Seems to also play a role in dendritic cells (DCs) maturation and/or activation. Represses c-Myb-mediated transactivation, in B-lymphocytes. Adapter protein that seems to play a role in signal transduction initiated via TNF receptor, IL-1 receptor and IL-17 receptor. Regulates osteoclast differentiation by mediating the activation of adapter protein complex 1 (AP-1) and NF-kappa-B, in response to RANK-L stimulation. Together with MAP3K8, mediates CD40 signals that activate ERK in B-cells and macrophages, and thus may play a role in the regulation of immunoglobulin production.

## Regulation
Ecsit complex (ECSIT, MT-CO2, NDUFA1, MT-ND1, TRAF6, NDUFAF1) activates (+) MEK